Curated chemical-gene interactions, Comparative Toxicogenomics Database
Organism: Mus musculus

Interactions in context:
- the compound binds to and results in increased activity of NR1I2 protein (PMID 21115097)

Compound: tralomethrin (MeSH C035705)
